# transportin-2
KEGG ortholog K18727
Symbol: TNPO2, IPO3, KPNB2B

[Pathways]
* Nucleocytoplasmic transport (map03013)

[Diseases]
* Syndromic intellectual developmental disorder (H02463)

[Functional classification]
* KEGG Orthology (KO) > Brite Hierarchies > Protein families: genetic information processing > Messenger RNA biogenesis
* Messenger RNA biogenesis > Eukaryotic type > mRNA surveillance and transport factors > Transport factors > Ran-mediated transport factors

[Genes in model organisms]
* Homo sapiens (human): TNPO2
* Mus musculus (house mouse): Tnpo2
* Rattus norvegicus (rat): Tnpo2
* Danio rerio (zebrafish): tnpo2b, tnpo2a

[Cross-references]
* GO: 0008139
* TC: 1.I.1

[References]
* Siomi MC et al. Transportin-mediated nuclear import of heterogeneous nuclear RNP proteins. J Cell Biol 138:1181-92 (1997) PMID:9298975
